Pathway figure: Hypotheses for Idgf function in DA morphogenesis
Paper: Proteomics Analysis Identifies Orthologs of Human Chitinase-Like Proteins as Inducers of Tube Morphogenesis Defects in Drosophila melanogaster. Sandra G. Zimmerman, et al. Genetics. 2017 Jun;206(2):973-984. PMC5499198, F6
Automatic matches of the figure's words to Drosophila melanogaster gene names (unchecked): Shark, Src42A, Roof

Caption: Hypotheses for Idgf function in DA morphogenesis. (A) Alternative signaling pathways downstream of Bwk transcriptional targets. A signal from the nurse cells to the stretch cells may regulate Idgf levels via Shark and Src42. Alternatively, Bwk may regulate levels of Idgfs through a pathway that is independent of Shark and Src42A. (B) Hypothesis 1: Idgfs are secreted from the stretch cells (green) and signal through a receptor in the tube-forming cells (blue and magenta), polarizing the tube-forming cells and guiding tube elongation. (C) Hypothesis 2: Idgfs are secreted into the extracellular matrix to regulate tube morphogenesis and cell migration through cell adhesion and signaling. (D) Hypothesis 3: Stretch cells secrete Idgfs and receive an autocrine signal that influences stretch cell tensile properties and adhesion to provide an optimal substrate for DA-cell migration. Bwk, Bullwinkle; DA, dorsal appendage; ECM, extracellular matrix; Idgf, Imaginal disc growth factor.
